MNXR100999: L-Lactate exchange

Reaction: (S)-lactate [side 1] = (S)-lactate [side 2]
Mass and charge balanced. Transport between compartments.
Compounds:
- (S)-lactate (MNXM1371363; chebi:16651), C3H5O3, charge -1, SMILES C[C@H](O)C(=O)[O-]

The same reaction in each source database:
- BiGG EX_lac__L_e (L-Lactate exchange): L-Lactate [model boundary] = L-Lactate [extracellular]
- BiGG LACLt (Lactate transport): L-Lactate [cytosol] = L-Lactate [peroxisome]
- BiGG LACLt2: L-Lactate [cytosol] = L-Lactate [extracellular]
- BiGG L_LACtcm (L-lactate transport via diffusion (cytosol to mitochondria)): L-Lactate [mitochondrion] = L-Lactate [cytosol]
- BiGG L_LACtex (L-lactate transport via diffusion (extracellular to periplasm)): L-Lactate [periplasm] = L-Lactate [extracellular]
- Rhea 34987: (S)-lactate(in) = (S)-lactate(out)
- SABIO-RK 10553: L-Lactate [inside] <=> L-Lactate [outside]
- ModelSEED rxn08795 (L-lactate transport via diffusion (extracellular to periplasm); EX_lac_L_e; L-LACtex; L-lactate transport via diffusion; transport of lactate (passive)): L-Lactate [inside] = L-Lactate [outside]
- ModelSEED rxn11016 (TRANS-RXNAVI-26408.ce.brachyexp.L-LACTATE_L-LACTATE; EX_lac_L_e; L-lactate transport via diffusion; transport of lactate (passive)): L-Lactate [outside] = L-Lactate [inside]
- VMH LACLt: L-lactate [peroxisome] => L-lactate [cytosol]
- VMH LAC_Ltex: L-lactate [extracellular] => L-lactate [periplasm]
- VMH L_LACt: L-lactate [extracellular] => L-lactate [cytosol]
- VMH L_LACtcm: L-lactate [cytosol] => L-lactate [mitochondrion]
- VMH L_LACtpp: L-lactate [periplasm] => L-lactate [cytosol]
